Dock2 (MGI:MGI:2149010)
GO-CAM causal activity model. Organism: Mus musculus.

Annotated activities:
- Dock2 has GTPase activator activity [PMID 12871644]
- Dock2 acts causally upstream of or within positive thymic T cell selection [PMID 12871644]
- Dock2 acts causally upstream of or within alpha-beta T cell activation [PMID 12871644]
- Dock2 acts causally upstream of or within immunological synapse formation [PMID 12871644]
- Dock2 acts causally upstream of or within T cell activation [PMID 12871644]
- Dock2 acts causally upstream of or within positive regulation of Rac protein signal transduction [PMID 12871644]
- Dock2 acts causally upstream of or within chemotaxis [PMID 11518968]
- Dock2 acts causally upstream of or within membrane raft polarization [PMID 12871644]
- Dock2 acts causally upstream of or within cytoskeleton organization [PMID 11518968]
- Dock2 acts causally upstream of or within T cell proliferation [PMID 12871644]
- Dock2 acts causally upstream of or within establishment of T cell polarity [PMID 12871644]
- Dock2 acts causally upstream of or within negative thymic T cell selection [PMID 12871644]
- Dock2 acts causally upstream of or within alpha-beta T cell proliferation [PMID 12871644]